# compound 5a [PMID: 41246830]
Type: peptide

Targets:
- CoV 3C-like (main) protease (inhibitor, inhibition; pIC50 6.1; mers-cov; PMID 41246830)
- CoV 3C-like (main) protease (inhibitor, inhibition; pIC50 7.0; sars-cov; PMID 41246830)
- CoV 3C-like (main) protease (inhibitor, inhibition; pIC50 6.8; sars-cov-2; PMID 41246830)